Organism: Homo sapiens
Source: miRTarBase
Content: experimentally tested microRNA to target interactions; genes are those of the organism named

Repressed targets with strong evidence (2):
- WNT5A (Wnt family member 5A): Luciferase reporter assay, qRT-PCR, Western blot (site AGGAGC); PMID 25475098
- SULF1 (sulfatase 1): Northern blot, qRT-PCR, Western blot; PMID 21169410

Weak evidence from HITS-CLIP, PMID 19536157 (22):
ZBTB8B HSPA4L PYGO2 PIGQ MPPED1 LURAP1 KRTAP19-1 ENTHD1 LINGO2 ZNF236 TYRP1 RAD54L2 ABAT PNPO PCTP HOPX CYP3A5 CARHSP1 FUT4 SRD5A1 ENPP5 WDR82P1

Weak evidence from HITS-CLIP, PMID 23313552 (2):
- ZFP91 (ZFP91 zinc finger protein, atypical E3 ubiquitin ligase)
- DCAF16 (DDB1 and CUL4 associated factor 16)

Weak evidence from HITS-CLIP, PMID 23824327 (45):
AGO3 AREL1 ARPC2 ARRDC3 BRCC3 CBLB CENPN COL1A1 DCTN5 DDB1 FAM227A FGF10 FKTN GDAP1L1 GORASP1 GPX8 H2BC5 JMY KIF1C LAMTOR3 LILRA2 LRRFIP1 MCU MT1A MYOCD
NAA50 NQO2 PAG1 PARD6B PLA2G12A PPM1F PRICKLE4 RAB3IP RAD51L3-RFFL RFFL SACK1F SHPK SIKE1 SLCO4C1 SMARCE1 SORD SVOP TCEANC2 TIMM10 TRIM63

Weak evidence from HITS-CLIP, PMID 28735896 (1):
ZFP36L2

Weak evidence from PAR-CLIP, PMID 21572407 (3):
YARS1, HNRNPF, MED19

Weak evidence from PAR-CLIP, PMID 22012620 (4):
DNAAF3, SENP1, PDF, B3GALT5

Weak evidence from PAR-CLIP, PMID 22100165 (2):
- STOM (stomatin)
- ASTN1 (astrotactin 1)

Weak evidence from PAR-CLIP, PMID 22291592 (1):
- SHISAL1 (shisa like 1)

Weak evidence from PAR-CLIP, PMID 23446348 (2):
- RESF1 (retroelement silencing factor 1)
- IFNAR2 (interferon alpha and beta receptor subunit 2)

Weak evidence from PAR-CLIP, PMID 23592263 (3):
- GXYLT1 (glucoside xylosyltransferase 1)
- RGP1 (RGP1 partner of RAB6A GEF complex)
- PSAT1 (phosphoserine aminotransferase 1)

Weak evidence from PAR-CLIP, PMID 24398324 (1):
- OVOL1 (ovo like transcriptional repressor 1)

Weak evidence from PAR-CLIP, PMID 26701625 (2):
- SLC16A3 (solute carrier family 16 member 3)
- TM9SF4 (transmembrane 9 superfamily member 4)

Weak evidence from PAR-CLIP, PMID 27292025 (5):
WDFY1, ATP6V1F, MDC1, AGO2, NCOA7

microRNA: hsa-miR-516a-3p
